Pathway figure: cGAS-STING and pyroptosis
Paper: The cGAS-STING pathway: a therapeutic target in diabetes and its complications. Wenjie He, et al. Burns Trauma. 2024;12(NA). PMC10838060, F6
Text mining of the figure suggests these Homo sapiens genes: AIM2, NLRP3, GSDMD, TBK1, IRF3, H19

Caption: cGAS-STING and pyroptosis. Oxidative stress leads to the production of mPTP and increases membrane permeability, resulting in the generation of mtDNA. Additionally, bacteria ingested by macrophages can undergo cleavage by guanylate binding proteins, leading to the production of cDNA. These events activate the cGAS-STING pathway, triggering the production of IFN. Abnormal cDNA and IFN are detected in AIM2 inflammasomes, which activate caspase-1 cleavage and AIM2 activation, resulting in the production of GSDMD perforation protein and the subsequent release of potassium ions (K+), ultimately inducing pyroptosis. The released K+ can further activate NLRP3 inflammasomes. Notably, K+ can also inhibit the activity of cGAS-STING during focal cell death by promoting the binding of cGAS to DNA. cGAMP 2′3′Cyclic GMP–AMP, STING stimulator of interferon genes, MPTP mitochondrial permeability transition pore, GBPS guanylate-binding proteins, AIM2 absent in melanoma 2, GSDMD gasdermin D, IRF3 interferon regulatory factor 3, NLRP3 NOD-like receptor thermal protein domain associated protein 3, ASC apoptotic speck protein, ER endoplasmic reticulum, cGAS-STING cyclic GMP-AMP synthase-stimulator of interferon genes
